cytochrome c biogenesis (system III type) (MetaCyc pathway; reactions matched in BKMS-react)

1. c-type cytochrome = protoheme + apo-[c-type cytochrome] with reduced L-cysteine residues
   enzyme: Holocytochrome-c synthase (EC 4.4.1.17) [Homo sapiens HCCS; Mus musculus Hccs; Saccharomyces cerevisiae S288C CYC3, CYT2]
   note: natural substrates, generic, protein
   ids: MetaCyc HOLOCYTOCHROME-C-SYNTHASE-RXN
Gene names in square brackets are Swiss-Prot proteins with that EC number.